Organism: Pasteurella multocida subsp. multocida str. Pm70
Source: RegPrecise 3
Regulator type: Transcription factor
Regulation mode: repressor
Size: 2 genes in 2 operons
Method: comparative genomics reconstruction; positions are relative to the first gene's start codon

Regulated operons:
- fabA. Site: AGCTTACAAGTGTTAGCT at -98 (score 6.1). Genes: fabA (PM0484): 3-hydroxydecanoyl-[acyl-carrier-protein] dehydratase (EC 4.2.1.60).
- lcfH. Site: AGCTAACAAGTGTAAGCT at -56 (score 6). Genes: lcfH (PM0925): putative long-chain-fatty-acid--CoA ligase.

Regulon: FabR regulon
Biological process: Fatty acid biosynthesis
Effector: Unsaturated acyl-ACP; Unsaturated acyl-CoA
Regulator family: TetR
Regulator locus tag: PM1345
Regulog: FabR - Pasteurellales
